Organism: Homo sapiens

Regulation collected from pathway and interaction resources:
EGR1 (Early growth response protein 1) regulates transcription of [this gene product] [TransmiR; PMID 20811575]
SMAD3 (SMAD family member 3) induces transcription of [this gene product] [TransmiR; PMID 27235675]
TNFSF12 (Tumor necrosis factor ligand superfamily member 12) induces transcription of [this gene product] [TransmiR; PMID 20098732]

Target: hsa-miR-455-3p
Identifier: MIMAT0004784